DEGs expression pattern and candidate pathways
De novo assembly of Amorpha fruticosa L. transcriptome in response to drought stress provides insight into the tolerance mechanisms. Xinzhu Sun, et al. PeerJ. 2021;9:e11044. PMC7993013, F4

DEGs expression patterns in different samples. Blue and red color in the heatmap indicates the expression of DEGs is low and high, respectively. (B) DGEs expression pattern in ABA signaling pathway. (C) DEGs expression pattern in Salicylic acid signaling pathway. CK means control group without PEG-6000 treatment; PEG means PEG-6000 treatment group, w/v = 20%.
